GLI2 (GLI family zinc finger 2)
Homo sapiens, OmniPath curated transcription factor targets

Targets, with the resources that list them (22):
- MUC5AC (mucin 5AC, oligomeric mucus/gel-forming): CollecTRI, DoRothEA, ExTRI, NTNU.Curated, TRRUST; PMID 20972463
- FAS (Fas cell surface death receptor): ARACNe-GTEx, CollecTRI, DoRothEA, TRRUST; PMID 21135115
- CDH1 (cadherin 1): CollecTRI, DoRothEA, ExTRI, NTNU.Curated, TRRUST; PMID 23890107
- PTCH1 (patched 1): CollecTRI, DoRothEA, ExTRI, GEREDB, KEGG, KEGG-MEDICUS, NTNU.Curated, Pavlidis2021, SIGNOR, TFactS; PMID 14691458, 15087129, 16571352, 19574535, 9636069
- FST (follistatin): CollecTRI, DoRothEA, NTNU.Curated, TFactS, TRRUST; PMID 14691458, 15140221, 18319260
- SOCS1 (suppressor of cytokine signaling 1): CollecTRI, DoRothEA, ExTRI, NTNU.Curated, TRRUST; PMID 24058673
- FOXL1 (forkhead box L1): CollecTRI, DoRothEA, GEREDB, TRRUST; PMID 19049965, 19360354
- BHLHE41 (basic helix-loop-helix family member e41): CollecTRI, DoRothEA, ExTRI, NTNU.Curated, TRRUST; PMID 24165159
- GLI1 (GLI family zinc finger 1): ARACNe-GTEx, CollecTRI, DoRothEA, ExTRI, KEGG, KEGG-MEDICUS, NTNU.Curated, Pavlidis2021, RegNetwork, SIGNOR, TFactS, TRED; PMID 12165851, 15175043, 16571352, 9636069
- FOXF1 (forkhead box F1): CollecTRI, DoRothEA, GEREDB, SIGNOR, TRRUST; PMID 19049965, 19360354, 23034409
- PTCH2 (patched 2): ARACNe-GTEx, DoRothEA, KEGG, KEGG-MEDICUS
- IFITM5 (interferon induced transmembrane protein 5): CollecTRI, DoRothEA, ExTRI, NTNU.Curated, SIGNOR, TRRUST; PMID 23530031
- JUN (Jun proto-oncogene, AP-1 transcription factor subunit): CollecTRI, DoRothEA, TRRUST; PMID 19219074
- H2AX (H2A.X variant histone): CollecTRI, DoRothEA, TRRUST; PMID 21860067
- FOXE1 (forkhead box E1): CollecTRI, DoRothEA, ExTRI, GEREDB, NTNU.Curated, RegNetwork, TFactS, TRED, TRRUST; PMID 14691458, 15140221, 15367491, 19360354
- PDGFRA (platelet derived growth factor receptor alpha): CollecTRI, DoRothEA, TRRUST; PMID 21135115
- BCL2 (BCL2 apoptosis regulator): CollecTRI, DoRothEA, ExTRI, KEGG, NTNU.Curated, RegNetwork, TRED, TRRUST; PMID 15520176, 16880536, 21135115
- HHIP (hedgehog interacting protein): CollecTRI, GEREDB, KEGG-MEDICUS, SIGNOR; PMID 16571352, 19574535
- WNT2B (Wnt family member 2B): CollecTRI, DoRothEA, KEGG, TRRUST; PMID 19360354
- FOXC2 (forkhead box C2): CollecTRI, DoRothEA, GEREDB, TRRUST; PMID 19360354, 19782461
- TNFRSF10B (TNF receptor superfamily member 10b): CollecTRI, DoRothEA, TRRUST; PMID 21135115
- FOXA2 (forkhead box A2): CollecTRI, DoRothEA, RegNetwork, TRED, TRRUST; PMID 19360354
